Equation: (20S)-protopanaxatriol + UDP-alpha-D-glucose = (20S)-ginsenoside Rh1 + UDP + H(+)
Left side:
- (20S)-protopanaxatriol [protopanaxatriol]: CHEBI:75951; formula C30H52O4, charge 0; SMILES CC(C)=CCC[C@](C)(O)[C@H]1CC[C@]2(C)[C@@H]1[C@H](O)C[C@@H]1[C@@]3(C)CC[C@H](O)C(C)(C)[C@@H]3[C@@H](O)C[C@]12C
- UDP-alpha-D-glucose [UDP-α-D-glucose(2−)]: CHEBI:58885; formula C15H22N2O17P2, charge -2; SMILES O=c1ccn([C@@H]2O[C@H](COP(=O)([O-])OP(=O)([O-])O[C@H]3O[C@H](CO)[C@@H](O)[C@H](O)[C@H]3O)[C@@H](O)[C@H]2O)c(=O)[nH]1
Right side:
- (20S)-ginsenoside Rh1: CHEBI:142487; formula C36H62O9, charge 0; SMILES CC(C)=CCC[C@](C)(O)[C@H]1CC[C@]2(C)[C@@H]1[C@H](O)C[C@@H]1[C@@]3(C)CC[C@H](O)C(C)(C)[C@@H]3[C@@H](O[C@@H]3O[C@H](CO)[C@@H](O)[C@H](O)[C@H]3O)C[C@]12C
- UDP [UDP(3−)]: CHEBI:58223; formula C9H11N2O12P2, charge -3; SMILES O=c1ccn([C@@H]2O[C@H](COP(=O)([O-])OP(=O)([O-])[O-])[C@@H](O)[C@H]2O)c(=O)[nH]1
- H(+) [hydron]: CHEBI:15378; formula H, charge 1; SMILES [H+]
Reaction SMILES (left to right): [H][C@]12C[C@@H](O)[C@]3([H])[C@@]([H])([C@@](C)(O)CCC=C(C)C)CC[C@@]3(C)[C@]1(C)C[C@H](O)[C@@]1([H])C(C)(C)[C@@H](O)CC[C@]21C.O=C1C=CN([C@@H]2O[C@H](COP(=O)([O-])OP(=O)([O-])O[C@H]3O[C@H](CO)[C@@H](O)[C@H](O)[C@H]3O)[C@@H](O)[C@H]2O)C(=O)N1>>[H][C@]12C[C@@H](O)[C@]3([H])[C@@]([H])([C@@](C)(O)CCC=C(C)C)CC[C@@]3(C)[C@]1(C)C[C@H](O[C@@H]1O[C@H](CO)[C@@H](O)[C@H](O)[C@H]1O)[C@@]1([H])C(C)(C)[C@@H](O)CC[C@]21C.O=C1C=CN([C@@H]2O[C@H](COP(=O)([O-])OP(=O)([O-])[O-])[C@@H](O)[C@H]2O)C(=O)N1.[H+]
Status: approved, chemically balanced.

Enzymes curated in Swiss-Prot (1 proteins, 1 organisms):
- Panax ginseng (Korean ginseng): UGT100 (A0A0K0PVW1; physiological direction left-to-right; experimental; PMID:26032089)

Literature: PMID:26032089

Enzyme classification: EC 2.4.1.367, ginsenoside 6-O-glucosyltransferase
Cross-references: MetaCyc RXN-19705
Rhea entry RHEA:58952.
